B 823-08
Rattus norvegicus, Comparative Toxicogenomics Database, MeSH C049708

B 823-08 results in increased expression of mRNA:
- Chga, Hdc (PMID 7569754)

Interactions in context:
- PD 136450 inhibits the reaction [B 823-08 results in increased expression of CHGA mRNA] (PMID 7569754)
- PD 136450 inhibits the reaction [B 823-08 results in increased expression of HDC mRNA] (PMID 7569754)
